Candidate Homo sapiens genes, from OCR of the figure and alias matching: GRB2, RAF1, MAP3K1, HDAC6, FOS, JUNB, BAD

Caption: Model of the ERK1/2 MAPK signaling network controlled by receptor tyrosine kinases and Ras. ERK1/2 is part of a three kinase cascade involving BRaf/Raf1 and MEK1/2. MAP3K1 (also known as MEKK1) and Tpl2/COT (also known as MAP3K8) function as MAP3Ks that can also phosphorylate and activate MEK1/2 and regulate and bypass Raf inhibition. ERK1/2 phosphorylate upstream kinases including BRaf/Raf1 and MEK1 to feedback inhibit their activity. ERK1/2 also phosphorylates and inhibits the Ras guanine nucleotide exchange activity of SOS.
Paper: Molecular Pathways: Adaptive Kinome Reprogramming in Response to Targeted Inhibition of the BRAF-MEK-ERK Pathway in Cancer. Gary L. Johnson, et al. Clin Cancer Res. ;20(10):2516-2522. PMC4024346, F1
Pathway figure: The ERK1/2 MAPK signaling network controlled by receptor tyrosine kinases and Ras
